# MATK (megakaryocyte-associated tyrosine kinase)

Organism: Homo sapiens
Source: PhosphoSitePlus kinase-substrate dataset
Notation: residue and position, then seven residues on each side, with modifiable residues in lower case

Substrates (2):
- LYN (LYN proto-oncogene, Src family tyrosine kinase): Y508 ytAtEGQyQQQP___ (in vivo)
- SIRPA (signal regulatory protein alpha): Y453 EPNNHTEyASIQTSP (in vivo); Y429 QDTNDItyADLNLPk (in vivo)
